Schematic presentation of the summary of our work
Fibrillar Amyloid-β-Activated Human Astroglia Kill Primary Human Neurons via Neutral Sphingomyelinase: Implications for Alzheimer's Disease. Arundhati Jana, et al. J Neurosci. 2010 Sep 22;30(38):12676-12689. PMC3020912, F10

Schematic presentation of the summary of our work. Fibrillar Aβ alone is capable of activating the N-SMase–ceramide pathway in neurons, which leads to apoptosis and cell death (,). In astroglia, fibrillar Aβ-mediated activation of the N-SMase–ceramide pathway is responsible for the activation of NF-κB and the expression of different proinflammatory soluble mediators including NO. Once NO is produced, it can induce the expression of GFAP in astrocytes leading to astrogliosis. On the other hand, these glial-derived soluble mediators (e.g., NO) also induce neuronal apoptosis via the N-SMase–ceramide pathway. It appears that multiple neurotoxic signaling pathways converge on N-SMase. SM, Sphingomyelin.
